Organism: Lysinibacillus sphaericus (strain C3-41)

Sub-pathway: (S)-dihydroorotate from bicarbonate
Step 1 of 3: Carbamoyl phosphate synthase large chain, gene carB (Bsph_1464), UniProt B1HQC1, EC 6.3.4.16, 6.3.5.5
  hydrogencarbonate + L-glutamine + 2 ATP + H2O = carbamoyl phosphate + L-glutamate + 2 ADP + phosphate + 2 H(+) [RHEA:18633]
  hydrogencarbonate + NH4(+) + 2 ATP = carbamoyl phosphate + 2 ADP + phosphate + 2 H(+) [RHEA:18029]
  Cofactors: Mg(2+), Mn(2+)
  Evidence for the pathway: by sequence model
Step 3 of 3: Dihydroorotase, gene pyrC (Bsph_1462), UniProt B1HQB9, EC 3.5.2.3
  (S)-dihydroorotate + H2O = N-carbamoyl-L-aspartate + H(+) [RHEA:24296]
  Cofactors: Zn(2+)
  Evidence for the pathway: by sequence model

Sub-pathway: orotate from (S)-dihydroorotate (NAD(+) route)
Step 1 of 1: Dihydroorotate dehydrogenase B (NAD(+)), electron transfer subunit, gene pyrK (Bsph_1465), UniProt B1HQC2
  Cofactors: [2Fe-2S] cluster, FAD
  Function: Responsible for channeling the electrons from the oxidation of dihydroorotate from the FMN redox center in the PyrD type B subunit to the ultimate electron acceptor NAD(+).
  Evidence for the pathway: by sequence model

Sub-pathway: UMP from orotate
Step 2 of 2: Orotidine 5'-phosphate decarboxylase, gene pyrF (Bsph_1468), UniProt B1HQC3, EC 4.1.1.23
  orotidine 5'-phosphate + H(+) = UMP + CO2 [RHEA:11596]
  Evidence for the pathway: by sequence model

Pathway: UMP biosynthesis via de novo pathway (pyrimidine metabolism) in Lysinibacillus sphaericus (strain C3-41).
